Equation: phosphonate(out) + ATP + H2O = phosphonate(in) + ADP + phosphate + H(+)
Participants:
- phosphonate [phosphonate(2−)] (outside): CHEBI:16215; formula HO3P, charge -2; SMILES O=[PH]([O-])[O-]
- ATP [ATP(4−)]: CHEBI:30616; formula C10H12N5O13P3, charge -4; SMILES Nc1ncnc2c1ncn2[C@@H]1O[C@H](COP(=O)([O-])OP(=O)([O-])OP(=O)([O-])[O-])[C@@H](O)[C@H]1O
- H2O [water]: CHEBI:15377; formula H2O, charge 0; SMILES O
- phosphonate [phosphonate(2−)] (inside): CHEBI:16215; formula HO3P, charge -2; SMILES O=[PH]([O-])[O-]
- ADP [ADP(3−)]: CHEBI:456216; formula C10H12N5O10P2, charge -3; SMILES Nc1ncnc2c1ncn2[C@@H]1O[C@H](COP(=O)([O-])OP(=O)([O-])[O-])[C@@H](O)[C@H]1O
- phosphate [hydrogenphosphate]: CHEBI:43474; formula HO4P, charge -2; SMILES O=P([O-])([O-])O
- H(+) [hydron]: CHEBI:15378; formula H, charge 1; SMILES [H+]
Reaction SMILES (left to right): [H]P(=O)([O-])[O-].NC1=NC=NC2=C1N=CN2[C@@H]1O[C@H](COP(=O)([O-])OP(=O)([O-])OP(=O)([O-])[O-])[C@@H](O)[C@H]1O.[H]O[H]>>[H]P(=O)([O-])[O-].NC1=NC=NC2=C1N=CN2[C@@H]1O[C@H](COP(=O)([O-])OP(=O)([O-])[O-])[C@@H](O)[C@H]1O.O=P([O-])([O-])O.[H+]
Status: approved, transport across a membrane, chemically balanced.

Enzymes curated in Swiss-Prot (132 proteins, 108 organisms):
- Agrobacterium fabrum (strain C58 / ATCC 33970) (Agrobacterium tumefaciens (strain C58)): phnC (Q8UIW7; by sequence model)
- Albidiferax ferrireducens (strain ATCC BAA-621 / DSM 15236 / T118) (Rhodoferax ferrireducens): phnC2 (Q21Y06; by sequence model); phnC1 (Q222W0; by sequence model)
- Alcaligenes faecalis: phnC (Q6WB63; by sequence model)
- Anaeromyxobacter dehalogenans (strain 2CP-C): phnC (Q2IN45; by sequence model)
- Bacillus anthracis: phnC (Q81Y10; by sequence model)
- Bacillus cereus (strain ATCC 10987 / NRS 248): phnC (Q733D6; by sequence model)
- Bacillus cereus (strain ATCC 14579 / DSM 31 / CCUG 7414 / JCM 2152 / NBRC 15305 / NCIMB 9373 / NCTC 2599 / NRRL B-3711): phnC (Q81A96; by sequence model)
- Bacillus cereus (strain ZK / E33L): phnC (Q637E2; by sequence model)
- Bacillus thuringiensis subsp. konkukian (strain 97-27): phnC (Q6HFB5; by sequence model)
- Bdellovibrio bacteriovorus (strain ATCC 15356 / DSM 50701 / NCIMB 9529 / HD100): phnC (Q6MIP7; by sequence model)
- Bordetella bronchiseptica (strain ATCC BAA-588 / NCTC 13252 / RB50) (Alcaligenes bronchisepticus): phnC (Q7WNT8; by sequence model)
- Bordetella parapertussis (strain 12822 / ATCC BAA-587 / NCTC 13253): phnC (Q7W148; by sequence model)
- Bradyrhizobium diazoefficiens (strain JCM 10833 / BCRC 13528 / IAM 13628 / NBRC 14792 / USDA 110): phnC (Q89C51; by sequence model)
- Burkholderia mallei (strain ATCC 23344): phnC (Q62H59; by sequence model)
- Burkholderia pseudomallei (strain 1710b): phnC (Q3JNY2; by sequence model)
- Burkholderia pseudomallei (strain K96243): phnC (Q63R24; by sequence model)
- Caulobacter vibrioides (strain ATCC 19089 / CIP 103742 / CB 15) (Caulobacter crescentus): phnC (Q9AB70; by sequence model)
- Chromohalobacter israelensis (strain ATCC BAA-138 / DSM 3043 / CIP 106854 / NCIMB 13768 / 1H11) (Chromohalobacter salexigens): phnC (Q1R0Z6; by sequence model)
- Corynebacterium glutamicum (strain ATCC 13032 / DSM 20300 / JCM 1318 / BCRC 11384 / CCUG 27702 / LMG 3730 / NBRC 12168 / NCIMB 10025 / NRRL B-2784 / 534): phnC (Q8NQH4; by sequence model)
- Cupriavidus metallidurans (strain ATCC 43123 / DSM 2839 / NBRC 102507 / CH34) (Ralstonia metallidurans): phnC2 (Q1LJ08; by sequence model); phnC1 (Q1LQB5; by sequence model)
- Cupriavidus necator (strain ATCC 17699 / DSM 428 / KCTC 22496 / NCIMB 10442 / H16 / Stanier 337) (Ralstonia eutropha): phnC2 (Q0K1N8; by sequence model); phnC1 (Q0K4I1; by sequence model)
- Cupriavidus pinatubonensis (strain JMP 134 / LMG 1197) (Cupriavidus necator (strain JMP 134)): phnC (Q46TK4; by sequence model)
- Dechloromonas aromatica (strain RCB): phnC (Q47F10; by sequence model)
- Escherichia coli (strain K12): phnC (P16677; by sequence model)
- Escherichia coli (strain UTI89 / UPEC): phnC (Q1R3F6; by sequence model)
- Escherichia coli O157:H7: phnC (Q8XDV7; by sequence model)
- Escherichia coli O6:H1 (strain CFT073 / ATCC 700928 / UPEC): phnC (Q8FAV1; by sequence model)
- Escherichia coli O6:K15:H31 (strain 536 / UPEC): phnC (Q0T9T7; by sequence model)
- Frankia casuarinae (strain DSM 45818 / CECT 9043 / HFP020203 / CcI3): phnC (Q2JB14; by sequence model)
- Fusobacterium nucleatum subsp. nucleatum (strain ATCC 25586 / DSM 15643 / BCRC 10681 / CIP 101130 / JCM 8532 / KCTC 2640 / LMG 13131 / VPI 4355): phnC (Q8REG7; by sequence model)
- Halalkalibacterium halodurans (strain ATCC BAA-125 / DSM 18197 / FERM 7344 / JCM 9153 / C-125) (Bacillus halodurans): phnC3 (Q9K8N1; by sequence model); phnC2 (Q9KFL0; by sequence model); phnC1 (Q9KFN9; by sequence model)
- Haloarcula marismortui (strain ATCC 43049 / DSM 3752 / JCM 8966 / VKM B-1809) (Halobacterium marismortui): phnC2 (Q5UW69; by sequence model); phnC1 (Q5V6B8)
- Halobacterium salinarum (strain ATCC 700922 / JCM 11081 / NRC-1) (Halobacterium halobium): phnC (Q9HNI8; by sequence model)
- Haloquadratum walsbyi (strain DSM 16790 / HBSQ001): phnC2 (Q18H36; by sequence model); phnC1 (Q18KE1; by sequence model)
- Hydrogenovibrio crunogenus (strain DSM 25203 / XCL-2) (Thiomicrospira crunogena): phnC (Q31DV4; by sequence model)
- Hyphomonas neptunium (strain ATCC 15444): phnC (Q0BZD8; by sequence model)
- Lacticaseibacillus paracasei (strain ATCC 334 / BCRC 17002 / CCUG 31169 / CIP 107868 / KCTC 3260 / NRRL B-441) (Lactobacillus paracasei): phnC (Q035E0; by sequence model)
- Lactiplantibacillus plantarum (strain ATCC BAA-793 / NCIMB 8826 / WCFS1) (Lactobacillus plantarum): phnC (Q88YN5; by sequence model)
- Lactobacillus acidophilus (strain ATCC 700396 / NCK56 / N2 / NCFM): phnC (Q5FMM1; by sequence model)
- Lactobacillus delbrueckii subsp. bulgaricus (strain ATCC 11842 / DSM 20081 / BCRC 10696 / JCM 1002 / NBRC 13953 / NCIMB 11778 / NCTC 12712 / WDCM 00102 / Lb 14): phnC (Q1GC08; by sequence model)
- Lactobacillus delbrueckii subsp. bulgaricus (strain ATCC BAA-365 / Lb-18): phnC (Q04CG8; by sequence model)
- Lactobacillus gasseri (strain ATCC 33323 / DSM 20243 / BCRC 14619 / CIP 102991 / JCM 1131 / KCTC 3163 / NCIMB 11718 / NCTC 13722 / AM63): phnC (Q046T0; by sequence model)
- Lactobacillus johnsonii (strain CNCM I-12250 / La1 / NCC 533): phnC (Q74LQ3; by sequence model)
- Lactococcus lactis subsp. cremoris (strain SK11): phnC (Q032D0; by sequence model)
- Lactococcus lactis subsp. lactis (strain IL1403) (Streptococcus lactis): phnC (Q9CIQ6; by sequence model)
- Maricaulis maris (strain MCS10) (Caulobacter maris): phnC (Q0ASQ1; by sequence model)
- Mesoplasma florum (strain ATCC 33453 / NBRC 100688 / NCTC 11704 / L1) (Acholeplasma florum): phnC (Q6F0P3; by sequence model)
- Mesorhizobium japonicum (strain LMG 29417 / CECT 9101 / MAFF 303099) (Mesorhizobium loti (strain MAFF 303099)): phnC (Q98GF5; by sequence model)
- Mycoplasma capricolum subsp. capricolum (strain California kid / ATCC 27343 / NCTC 10154): phnC (Q2SR40; by sequence model)
- Mycoplasma mycoides subsp. mycoides SC (strain CCUG 32753 / NCTC 10114 / PG1): phnC (Q6MUF4; by sequence model)
- Natronomonas pharaonis (strain ATCC 35678 / DSM 2160 / CIP 103997 / JCM 8858 / NBRC 14720 / NCIMB 2260 / Gabara) (Halobacterium pharaonis): phnC2 (Q3IM24; by sequence model); phnC1 (Q3ISC1; by sequence model)
- Nitratidesulfovibrio vulgaris (strain ATCC 29579 / DSM 644 / CCUG 34227 / NCIMB 8303 / VKM B-1760 / Hildenborough) (Desulfovibrio vulgaris): phnC (Q72AQ6; by sequence model)
- Nocardia farcinica (strain IFM 10152): phnC (Q5YTW4; by sequence model)
- Nostoc sp. (strain PCC 7120 / SAG 25.82 / UTEX 2576): phnC3 (Q8YK28; by sequence model); phnC2 (Q8YUI9; by sequence model); phnC1 (Q8YUV1; by sequence model)
- Oceanobacillus iheyensis (strain DSM 14371 / CIP 107618 / JCM 11309 / KCTC 3954 / HTE831): phnC2 (Q8CUY0; by sequence model); phnC1 (Q8ESM5; by sequence model)
- Oleidesulfovibrio alaskensis (strain ATCC BAA-1058 / DSM 17464 / G20) (Desulfovibrio alaskensis): phnC (Q30W28; by sequence model)
- Paraburkholderia xenovorans (strain LB400): phnC (Q13LC4; by sequence model)
- Polaromonas sp. (strain JS666 / ATCC BAA-500): phnC (Q12BC9; by sequence model)
- Pseudomonas aeruginosa (strain ATCC 15692 / DSM 22644 / CIP 104116 / JCM 14847 / LMG 12228 / 1C / PRS 101 / PAO1): phnC2 (Q9HYL7; by sequence model); phnC1 (Q9HYT0; by sequence model)
- Pseudomonas aeruginosa (strain UCBPP-PA14): phnC2 (Q02QE8; by sequence model); phnC1 (Q02QM1; by sequence model)
- Pseudomonas entomophila (strain DSM 28517 / CCUG 61470 / CECT 7985 / L48): phnC (Q1IEK7; by sequence model)
- Pseudomonas fluorescens (strain Pf0-1): phnC (Q3KDI1; by sequence model)
- Pseudomonas putida (strain ATCC 47054 / DSM 6125 / CFBP 8728 / NCIMB 11950 / KT2440): phnC (Q88PM5; by sequence model)
- Pseudomonas savastanoi pv. phaseolicola (strain 1448A / Race 6) (Pseudomonas syringae pv. phaseolicola (strain 1448A / Race 6)): phnC2 (Q48HL2; by sequence model); phnC1 (Q48NM1; by sequence model)
- Pseudomonas syringae pv. syringae (strain B728a): phnC2 (Q4ZU82; by sequence model); phnC1 (Q4ZYK8; by sequence model)
- Pseudomonas syringae pv. tomato (strain ATCC BAA-871 / DC3000): phnC2 (Q882S0; by sequence model); phnC1 (Q889G0; by sequence model)
- Rhizobium etli (strain ATCC 51251 / DSM 11541 / JCM 21823 / NBRC 15573 / CFN 42): phnC (Q2KDV1; by sequence model)
- Rhizobium johnstonii (strain DSM 114642 / LMG 32736 / 3841) (Rhizobium leguminosarum bv. viciae): phnC (Q1MMZ3; by sequence model)
- Rhizobium meliloti (strain 1021) (Ensifer meliloti) (Sinorhizobium meliloti): phnC (Q92V71; by sequence model)
- Rhodopseudomonas palustris (strain ATCC BAA-98 / CGA009): phnC2 (Q6NA00; by sequence model); phnC1 (Q6NBX6; by sequence model)
- Rhodopseudomonas palustris (strain BisA53): phnC2 (Q07LY2; by sequence model); phnC1 (Q07PZ0; by sequence model)
- Rhodopseudomonas palustris (strain BisB18): phnC2 (Q20Y31; by sequence model); phnC1 (Q20ZP0; by sequence model)
- Rhodopseudomonas palustris (strain BisB5): phnC (Q132E8; by sequence model)
- Rhodopseudomonas palustris (strain HaA2): phnC2 (Q2ISN3; by sequence model); phnC1 (Q2IYS5; by sequence model)
- Roseobacter denitrificans (strain ATCC 33942 / OCh 114) (Erythrobacter sp. (strain OCh 114)) (Roseobacter denitrificans): phnC2 (Q166X0; by sequence model); phnC1 (Q16BC5; by sequence model)
- Ruegeria pomeroyi (strain ATCC 700808 / DSM 15171 / DSS-3) (Silicibacter pomeroyi): phnC (Q5LVC2; by sequence model)
- Ruegeria sp. (strain TM1040) (Silicibacter sp.): phnC2 (Q1GKZ0; by sequence model); phnC1 (Q1GMA8; by sequence model)
- Shigella boydii serotype 4 (strain Sb227): phnC (Q31TP8; by sequence model)
- Shigella dysenteriae serotype 1 (strain Sd197): phnC (Q329I3; by sequence model)
- Shigella flexneri: phnC (Q83P97; by sequence model)
- Shigella flexneri serotype 5b (strain 8401): phnC (Q0SXV5; by sequence model)
- Shigella sonnei (strain Ss046): phnC (Q3YUN6; by sequence model)
- Shouchella clausii (strain KSM-K16) (Alkalihalobacillus clausii): phnC (Q5WIL7; by sequence model)
- Staphylococcus aureus (strain COL): phnC (Q5HJM6; by sequence model)
- Staphylococcus aureus (strain MRSA252): phnC (Q6GKG3; by sequence model)
- Staphylococcus aureus (strain MSSA476): phnC (Q6GCY2; by sequence model)
- Staphylococcus aureus (strain MW2): phnC (Q7A1Z1; by sequence model)
- Staphylococcus aureus (strain Mu50 / ATCC 700699): phnC (Q99X73; by sequence model)
- Staphylococcus aureus (strain N315): phnC (Q7A848; by sequence model)
- Staphylococcus aureus (strain NCTC 8325 / PS 47): phnC (Q2G1L8; by sequence model)
- Staphylococcus aureus (strain USA300): phnC (Q2FKB7; by sequence model)
- Staphylococcus aureus (strain bovine RF122 / ET3-1): phnC (Q2YUY7; by sequence model)
- Staphylococcus epidermidis (strain ATCC 12228 / FDA PCI 1200): phnC (Q8CMU4; by sequence model)
- Staphylococcus epidermidis (strain ATCC 35984 / DSM 28319 / BCRC 17069 / CCUG 31568 / BM 3577 / RP62A): phnC (Q5HKQ8; by sequence model)
- Staphylococcus haemolyticus (strain JCSC1435): phnC (Q4L9P7; by sequence model)
- Staphylococcus saprophyticus subsp. saprophyticus (strain ATCC 15305 / DSM 20229 / NCIMB 8711 / NCTC 7292 / S-41): phnC (Q49XC6; by sequence model)
- Stutzerimonas stutzeri (Pseudomonas stutzeri): phnC (Q6RCE0; by sequence model)
- Synechococcus sp. (strain CC9605): phnC (Q3AKM8; by sequence model)
- Synechococcus sp. (strain JA-2-3B'a(2-13)) (Cyanobacteria bacterium Yellowstone B-Prime): phnC2 (Q2JLH7; by sequence model); phnC1 (Q2JPW6; by sequence model)
- Thiobacillus denitrificans (strain ATCC 25259 / T1): phnC (Q3SGJ8; by sequence model)
- Treponema denticola (strain ATCC 35405 / DSM 14222 / CIP 103919 / JCM 8153 / KCTC 15104): phnC (Q73P71; by sequence model)
- Trichodesmium erythraeum (strain IMS101): phnC2 (Q10V16; by sequence model); phnC1 (Q119J0; by sequence model)
- Trichormus variabilis (strain ATCC 29413 / PCC 7937) (Anabaena variabilis): phnC (Q3MGT2; by sequence model)
- Wolinella succinogenes (strain ATCC 29543 / DSM 1740 / CCUG 13145 / JCM 31913 / LMG 7466 / NCTC 11488 / FDC 602W) (Vibrio succinogenes): phnC (Q7M8M4; by sequence model)
- Yersinia pestis: phnC (Q8ZGU5; by sequence model)
- Yersinia pestis bv. Antiqua (strain Antiqua): phnC (Q1C9L0; by sequence model)
- Yersinia pestis bv. Antiqua (strain Nepal516): phnC (Q1CFV9; by sequence model)
- Yersinia pseudotuberculosis serotype I (strain IP32953): phnC (Q66D26; by sequence model)

Literature: PMID:1335942

Enzyme classification: EC 7.3.2.2, ABC-type phosphonate transporter
Gene Ontology function: GO:0015416 ABC-type phosphonate transporter activity
Cross-references: MetaCyc 3.6.3.28-RXN
Rhea entry RHEA:18065.
